klf2b (ZFIN:ZDB-GENE-011109-2)
GO-CAM causal activity model. Organism: Danio rerio.

Annotated activities:
- klf2b acts causally upstream of or within ventricular compact myocardium morphogenesis [PMID 30592462]
- klf2b acts causally upstream of or within regulation of ectodermal cell fate specification [PMID 24211655]
- klf2b acts causally upstream of or within negative regulation of mesodermal cell fate specification [PMID 24211655]